DNAJA1: innate immunity interactions
Curated in InnateDB. Organism: Homo sapiens.

DNAJA1 interacts with KCNH2 (physical association). anti tag coimmunoprecipitation, kidney cell line, PMID 17569659; affinity chromatography technology, PMID 17569659
SUZ12 interacts with DNAJA1 (physical association). anti bait coimmunoprecipitation, epithelial cell, prostate gland, PMID 24457600; affinity chromatography technology, PMID 24457600
YWHAE interacts with DNAJA1 (physical association). anti tag coimmunoprecipitation, epithelial cell, embryonic kidney cell line, PMID 20462248; affinity chromatography technology, PMID 20462248